Glycerophospholipid Metabolism in Escherichia coli O157:H7 str. EC4115 (part 2 of 2)
Subsystem of iECH74115_1262, a genome-scale metabolic model of Escherichia coli O157:H7 str. EC4115. It holds 246 reactions and 24 genes.

reaction | equation | compartment | EC | gene rule | PMID
2-acyl-glycerophospho-glycerol acyltransferase (n-C18:1) | 2-Acyl-sn-glycero-3-phosphoglycerol (n-C18:1) + ATP + Octadecenoate (n-C18:1) => AMP + Phosphatidylglycerol (dioctadec-11-enoyl, n-C18:1) + Diphosphate | cytosol | - | aas | -
Aldose reductase (acetol) | Acetol cytosol + H+ + NADH => (R)-Propane-1,2-diol + NAD+ | cytosol | - | gldA | -
Glycerophosphodiester phosphodiesterase (Glycerophosphocholine) | Sn-Glycero-3-phosphocholine + H2O => Choline + Glycerol 3-phosphate + H+ | cytosol | 3.1.4.46, 3.1.4.2 | ECH74115_4762 | -
Glycerophosphodiester phosphodiesterase (Glycerophosphocholine) | Sn-Glycero-3-phosphocholine + H2O => Choline + Glycerol 3-phosphate + H+ | periplasm | 3.1.4.46, 3.1.4.2 | glpQ | -
Glycerophosphodiester phosphodiesterase (Glycerophosphoserine) | Glycerophosphoserine + H2O => Glycerol 3-phosphate + H+ + L-Serine | cytosol | 3.1.4.46 | ECH74115_4762 | -
Glycerophosphodiester phosphodiesterase (Glycerophosphoserine) | Glycerophosphoserine + H2O => Glycerol 3-phosphate + H+ + L-Serine | periplasm | 3.1.4.46 | glpQ | -
Glycerophosphodiester phosphodiesterase (Glycerophosphoinositol) | Sn-Glycero-3-phospho-1-inositol + H2O => Glycerol 3-phosphate + H+ + Myo-Inositol | cytosol | 3.1.4.44 | ECH74115_4762 | -
Glycerophosphodiester phosphodiesterase (Glycerophosphoinositol) | Sn-Glycero-3-phospho-1-inositol + H2O => Glycerol 3-phosphate + H+ + Myo-Inositol | periplasm | 3.1.4.44 | glpQ | -
Lysophospholipase L2 (2-acylglycerophosphotidate, n-C16:0) | 2-hexadecanoyl-sn-glycerol 3-phosphate + H2O => Glycerol 3-phosphate + 2 H+ + Hexadecanoate (n-C16:0) | cytosol | 3.1.1.5 | pldB | -
Lysophospholipase L2 (2-acylglycerophosphotidate, n-C16:1) | 2-hexadec-9-enoyl-sn-glycerol 3-phosphate + H2O => Glycerol 3-phosphate + 2 H+ + Hexadecenoate (n-C16:1) | cytosol | - | pldB | -
Lysophospholipase L2 (2-acylglycerophosphotidate, n-C18:0) | 2-octadecanoyl-sn-glycerol 3-phosphate + H2O => Glycerol 3-phosphate + 2 H+ + Octadecanoate (n-C18:0) | cytosol | 3.1.1.5 | pldB | -
Lysophospholipase L2 (2-acylglycerophosphotidate, n-C18:1) | 2-octadec-11-enoyl-sn-glycerol 3-phosphate + H2O => Glycerol 3-phosphate + 2 H+ + Octadecenoate (n-C18:1) | cytosol | - | pldB | -
Lysophospholipase L2 (2-acylglycerophosphoethanolamine, n-C12:0) | 2-Acyl-sn-glycero-3-phosphoethanolamine (n-C12:0) + H2O => Dodecanoate (n-C12:0) + Sn-Glycero-3-phosphoethanolamine + H+ | cytosol | - | pldB | -
Lysophospholipase L2 (2-acylglycerophosphoethanolamine, n-C14:0) | 2-Acyl-sn-glycero-3-phosphoethanolamine (n-C14:0) + H2O => Sn-Glycero-3-phosphoethanolamine + H+ + Tetradecanoate (n-C14:0) | cytosol | - | pldB | -
Lysophospholipase L2 (2-acylglycerophosphoethanolamine, n-C14:1) | 2-Acyl-sn-glycero-3-phosphoethanolamine (n-C14:1) + H2O => Sn-Glycero-3-phosphoethanolamine + H+ + Tetradecenoate (n-C14:1) | cytosol | - | pldB | -
Lysophospholipase L2 (2-acylglycerophosphoethanolamine, n-C16:0) | 2-Acyl-sn-glycero-3-phosphoethanolamine (n-C16:0) + H2O => Sn-Glycero-3-phosphoethanolamine + H+ + Hexadecanoate (n-C16:0) | cytosol | 3.1.1.5 | pldB | -
Lysophospholipase L2 (2-acylglycerophosphoethanolamine, n-C16:1) | 2-Acyl-sn-glycero-3-phosphoethanolamine (n-C16:1) + H2O => Sn-Glycero-3-phosphoethanolamine + H+ + Hexadecenoate (n-C16:1) | cytosol | - | pldB | -
Lysophospholipase L2 (2-acylglycerophosphoethanolamine, n-C18:0) | 2-Acyl-sn-glycero-3-phosphoethanolamine (n-C18:0) + H2O => Sn-Glycero-3-phosphoethanolamine + H+ + Octadecanoate (n-C18:0) | cytosol | 3.1.1.5 | pldB | -
Lysophospholipase L2 (2-acylglycerophosphoethanolamine, n-C18:1) | 2-Acyl-sn-glycero-3-phosphoethanolamine (n-C18:1) + H2O => Sn-Glycero-3-phosphoethanolamine + H+ + Octadecenoate (n-C18:1) | cytosol | - | pldB | -
Lysophospholipase L2 (2-acylglycerophosphoglycerol, n-C12:0) | 2-Acyl-sn-glycero-3-phosphoglycerol (n-C12:0) + H2O => Dodecanoate (n-C12:0) + Glycerophosphoglycerol + H+ | cytosol | - | pldB | -
Lysophospholipase L2 (2-acylglycerophosphoglycerol, n-C14:0) | 2-Acyl-sn-glycero-3-phosphoglycerol (n-C14:0) + H2O => Glycerophosphoglycerol + H+ + Tetradecanoate (n-C14:0) | cytosol | - | pldB | -
Lysophospholipase L2 (2-acylglycerophosphoglycerol, n-C14:1) | 2-Acyl-sn-glycero-3-phosphoglycerol (n-C14:1) + H2O => Glycerophosphoglycerol + H+ + Tetradecenoate (n-C14:1) | cytosol | - | pldB | -
Lysophospholipase L2 (2-acylglycerophosphoglycerol, n-C16:0) | 2-Acyl-sn-glycero-3-phosphoglycerol (n-C16:0) + H2O => Glycerophosphoglycerol + H+ + Hexadecanoate (n-C16:0) | cytosol | - | pldB | -
Lysophospholipase L2 (2-acylglycerophosphotidate, n-C12:0) | 2-dodecanoyl-sn-glycerol 3-phosphate + H2O => Dodecanoate (n-C12:0) + Glycerol 3-phosphate + 2 H+ | cytosol | 3.1.1.5 | pldB | -
Lysophospholipase L2 (2-acylglycerophosphotidate, n-C14:0) | 2-tetradecanoyl-sn-glycerol 3-phosphate + H2O => Glycerol 3-phosphate + 2 H+ + Tetradecanoate (n-C14:0) | cytosol | 3.1.1.5 | pldB | -
Lysophospholipase L2 (2-acylglycerophosphotidate, n-C14:1) | 2-tetradec-7-enoyl-sn-glycerol 3-phosphate + H2O => Glycerol 3-phosphate + 2 H+ + Tetradecenoate (n-C14:1) | cytosol | 3.1.1.5 | pldB | -
Lysophospholipase L2 (2-acylglycerophosphoglycerol, n-C16:1) | 2-Acyl-sn-glycero-3-phosphoglycerol (n-C16:1) + H2O => Glycerophosphoglycerol + H+ + Hexadecenoate (n-C16:1) | cytosol | - | pldB | -
Lysophospholipase L2 (2-acylglycerophosphoglycerol, n-C18:0) | 2-Acyl-sn-glycero-3-phosphoglycerol (n-C18:0) + H2O => Glycerophosphoglycerol + H+ + Octadecanoate (n-C18:0) | cytosol | - | pldB | -
Lysophospholipase L2 (2-acylglycerophosphoglycerol, n-C18:1) | 2-Acyl-sn-glycero-3-phosphoglycerol (n-C18:1) + H2O => Glycerophosphoglycerol + H+ + Octadecenoate (n-C18:1) | cytosol | - | pldB | -
Phosphatidylglycerol phosphate phosphatase (periplasm, n-C16:0) | H2O + Phosphatidylglycerophosphate (dihexadecanoyl, n-C16:0) => Phosphatidylglycerol (dihexadecanoyl, n-C16:0) + Phosphate | periplasm | 3.1.3.27 | pgpA or pgpB | -
Cardiolipin synthase (periplasmic, n-C16:0) | 2 Phosphatidylglycerol (dihexadecanoyl, n-C16:0) <=> Cardiolipin (tetrahexadecanoyl, n-C16:0) + Glycerol | periplasm | - | ECH74115_0937 or cls | -
Cardiolipin hydrolase (periplasm, n-C16:0) | Cardiolipin (tetrahexadecanoyl, n-C16:0) + H2O => H+ + 1,2-dihexadecanoyl-sn-glycerol 3-phosphate + Phosphatidylglycerol (dihexadecanoyl, n-C16:0) | periplasm | - | - | -
Phosphatidate phosphatase (periplasmic, n-C16:0) | H2O + 1,2-dihexadecanoyl-sn-glycerol 3-phosphate => 1,2-Diacyl-sn-glycerol (dihexadecanoyl, n-C16:0) + Phosphate | periplasm | 3.1.3.4 | pgpB | -
Phospholipase A1 (phosphatidate, n-C16:0) (periplasm) | H2O + 1,2-dihexadecanoyl-sn-glycerol 3-phosphate => 2-hexadecanoyl-sn-glycerol 3-phosphate + Hexadecanoate (n-C16:0) | periplasm | 3.1.1.32 | pldA | -
Phospholipase A2 (phosphatidate, n-C16:0) (periplasm) | H2O + 1,2-dihexadecanoyl-sn-glycerol 3-phosphate => 1-hexadecanoyl-sn-glycerol 3-phosphate + H+ + Hexadecanoate (n-C16:0) | periplasm | 3.1.1.4 | pldA | -
Lysophospholipase L1 (2-acylglycerophosphotidate, n-C16:0) (periplasm) | 1-hexadecanoyl-sn-glycerol 3-phosphate + H2O => Glycerol 3-phosphate + H+ + Hexadecanoate (n-C16:0) | periplasm | 3.1.1.5 | tesA | -
Phospholipase A2 (phosphatidylglycerol, n-C16:0) (periplasm) | H2O + Phosphatidylglycerol (dihexadecanoyl, n-C16:0) => 1-Acyl-sn-glycero-3-phosphoglycerol (n-C16:0) + H+ + Hexadecanoate (n-C16:0) | periplasm | - | pldA | -
Lysophospholipase L1 (2-acylglycerophosphoglycerol, n-C16:0) (periplasm) | 1-Acyl-sn-glycero-3-phosphoglycerol (n-C16:0) + H2O => Glycerophosphoglycerol + H+ + Hexadecanoate (n-C16:0) | periplasm | - | tesA | -
Glycerophosphodiester phosphodiesterase (Glycerophosphoglycerol) | Glycerophosphoglycerol + H2O => Glycerol 3-phosphate + Glycerol + H+ | periplasm | 3.1.4.46 | glpQ | -
Cardiolipin synthase (periplasmic, n-C12:0) | 2 Phosphatidylglycerol (didodecanoyl, n-C12:0) <=> Cardiolipin (tetradodecanoyl, n-C12:0) + Glycerol | periplasm | - | ECH74115_0937 or cls | -
Cardiolipin hydrolase (periplasm, n-C12:0) | Cardiolipin (tetradodecanoyl, n-C12:0) + H2O => H+ + 1,2-didodecanoyl-sn-glycerol 3-phosphate + Phosphatidylglycerol (didodecanoyl, n-C12:0) | periplasm | - | - | -
Phosphatidate phosphatase (periplasmic, n-C12:0) | H2O + 1,2-didodecanoyl-sn-glycerol 3-phosphate => 1,2-Diacyl-sn-glycerol (didodecanoyl, n-C12:0) + Phosphate | periplasm | - | pgpB | -
Phospholipase A1 (phosphatidate, n-C12:0) (periplasm) | H2O + 1,2-didodecanoyl-sn-glycerol 3-phosphate => 2-dodecanoyl-sn-glycerol 3-phosphate + Dodecanoate (n-C12:0) | periplasm | 3.1.1.32 | pldA | -
Phospholipase A2 (phosphatidate, n-C12:0) (periplasm) | H2O + 1,2-didodecanoyl-sn-glycerol 3-phosphate => 1-dodecanoyl-sn-glycerol 3-phosphate + Dodecanoate (n-C12:0) + H+ | periplasm | 3.1.1.4 | pldA | -
Lysophospholipase L1 (2-acylglycerophosphotidate, n-C12:0) (periplasm) | 1-dodecanoyl-sn-glycerol 3-phosphate + H2O => Dodecanoate (n-C12:0) + Glycerol 3-phosphate + H+ | periplasm | 3.1.1.5 | tesA | -
Phospholipase A2 (phosphatidylglycerol, n-C12:0) (periplasm) | H2O + Phosphatidylglycerol (didodecanoyl, n-C12:0) => 1-Acyl-sn-glycero-3-phosphoglycerol (n-C12:0) + Dodecanoate (n-C12:0) + H+ | periplasm | - | pldA | -
Lysophospholipase L1 (2-acylglycerophosphoglycerol, n-C12:0) (periplasm) | 1-Acyl-sn-glycero-3-phosphoglycerol (n-C12:0) + H2O => Dodecanoate (n-C12:0) + Glycerophosphoglycerol + H+ | periplasm | - | tesA | -
Phospholipase A1 (phosphatidylglycerol, n-C12:0) (periplasm) | H2O + Phosphatidylglycerol (didodecanoyl, n-C12:0) => 2-Acyl-sn-glycero-3-phosphoglycerol (n-C12:0) + Dodecanoate (n-C12:0) + H+ | periplasm | - | pldA | -
Cardiolipin synthase (periplasmic, n-C14:0) | 2 Phosphatidylglycerol (ditetradecanoyl, n-C14:0) <=> Cardiolipin (tetratetradecanoyl, n-C14:0) + Glycerol | periplasm | - | cls or ECH74115_0937 | -
Cardiolipin hydrolase (periplasm, n-C14:0) | Cardiolipin (tetratetradecanoyl, n-C14:0) + H2O => H+ + 1,2-ditetradecanoyl-sn-glycerol 3-phosphate + Phosphatidylglycerol (ditetradecanoyl, n-C14:0) | periplasm | - | - | -
Phosphatidate phosphatase (periplasmic, n-C14:0) | H2O + 1,2-ditetradecanoyl-sn-glycerol 3-phosphate => 1,2-Diacyl-sn-glycerol (ditetradecanoyl, n-C14:0) + Phosphate | periplasm | - | pgpB | -
Phospholipase A1 (phosphatidate, n-C14:0) (periplasm) | H2O + 1,2-ditetradecanoyl-sn-glycerol 3-phosphate => 2-tetradecanoyl-sn-glycerol 3-phosphate + Tetradecanoate (n-C14:0) | periplasm | 3.1.1.32 | pldA | -
Phospholipase A2 (phosphatidate, n-C14:0) (periplasm) | H2O + 1,2-ditetradecanoyl-sn-glycerol 3-phosphate => 1-tetradecanoyl-sn-glycerol 3-phosphate + H+ + Tetradecanoate (n-C14:0) | periplasm | 3.1.1.4 | pldA | -
Lysophospholipase L1 (2-acylglycerophosphotidate, n-C14:0) (periplasm) | 1-tetradecanoyl-sn-glycerol 3-phosphate + H2O => Glycerol 3-phosphate + H+ + Tetradecanoate (n-C14:0) | periplasm | 3.1.1.5 | tesA | -
Phospholipase A2 (phosphatidylglycerol, n-C14:0) (periplasm) | H2O + Phosphatidylglycerol (ditetradecanoyl, n-C14:0) => 1-Acyl-sn-glycero-3-phosphoglycerol (n-C14:0) + H+ + Tetradecanoate (n-C14:0) | periplasm | - | pldA | -
Lysophospholipase L1 (2-acylglycerophosphoglycerol, n-C14:0) (periplasm) | 1-Acyl-sn-glycero-3-phosphoglycerol (n-C14:0) + H2O => Glycerophosphoglycerol + H+ + Tetradecanoate (n-C14:0) | periplasm | - | tesA | -
Phospholipase A1 (phosphatidylglycerol, n-C14:0) (periplasm) | H2O + Phosphatidylglycerol (ditetradecanoyl, n-C14:0) => 2-Acyl-sn-glycero-3-phosphoglycerol (n-C14:0) + H+ + Tetradecanoate (n-C14:0) | periplasm | - | pldA | -
Cardiolipin synthase (periplasmic, n-C14:1) | 2 Phosphatidylglycerol (ditetradec-7-enoyl, n-C14:1) <=> Cardiolipin (tetratetradec-7-enoyl, n-C14:1) + Glycerol | periplasm | - | ECH74115_0937 or cls | -
Cardiolipin hydrolase (periplasm, n-C14:1) | Cardiolipin (tetratetradec-7-enoyl, n-C14:1) + H2O => H+ + 1,2-ditetradec-7-enoyl-sn-glycerol 3-phosphate + Phosphatidylglycerol (ditetradec-7-enoyl, n-C14:1) | periplasm | - | - | -
Phosphatidate phosphatase (periplasmic, n-C14:1) | H2O + 1,2-ditetradec-7-enoyl-sn-glycerol 3-phosphate => 1,2-Diacyl-sn-glycerol (ditetradec-7-enoyl, n-C14:1) + Phosphate | periplasm | - | pgpB | -
Phospholipase A1 (phosphatidate, n-C14:1) (periplasm) | H2O + 1,2-ditetradec-7-enoyl-sn-glycerol 3-phosphate => 2-tetradec-7-enoyl-sn-glycerol 3-phosphate + Tetradecenoate (n-C14:1) | periplasm | 3.1.1.32 | pldA | -
Phospholipase A2 (phosphatidate, n-C14:1) (periplasm) | H2O + 1,2-ditetradec-7-enoyl-sn-glycerol 3-phosphate => 1-tetradec-7-enoyl-sn-glycerol 3-phosphate + H+ + Tetradecenoate (n-C14:1) | periplasm | 3.1.1.4 | pldA | -
Lysophospholipase L1 (2-acylglycerophosphotidate, n-C14:1) (periplasm) | 1-tetradec-7-enoyl-sn-glycerol 3-phosphate + H2O => Glycerol 3-phosphate + H+ + Tetradecenoate (n-C14:1) | periplasm | 3.1.1.5 | tesA | -
Phospholipase A2 (phosphatidylglycerol, n-C14:1) (periplasm) | H2O + Phosphatidylglycerol (ditetradec-7-enoyl, n-C14:1) => 1-Acyl-sn-glycero-3-phosphoglycerol (n-C14:1) + H+ + Tetradecenoate (n-C14:1) | periplasm | - | pldA | -
Lysophospholipase L1 (2-acylglycerophosphoglycerol, n-C14:1) (periplasm) | 1-Acyl-sn-glycero-3-phosphoglycerol (n-C14:1) + H2O => Glycerophosphoglycerol + H+ + Tetradecenoate (n-C14:1) | periplasm | - | tesA | -
Phospholipase A1 (phosphatidylglycerol, n-C14:1) (periplasm) | H2O + Phosphatidylglycerol (ditetradec-7-enoyl, n-C14:1) => 2-Acyl-sn-glycero-3-phosphoglycerol (n-C14:1) + H+ + Tetradecenoate (n-C14:1) | periplasm | - | pldA | -
Cardiolipin synthase (periplasmic, n-C16:1) | 2 Phosphatidylglycerol (dihexadec-9-enoyl, n-C16:1) <=> Cardiolipin (tetrahexadec-9-enoyl, n-C16:1) + Glycerol | periplasm | - | cls or ECH74115_0937 | -
Cardiolipin hydrolase (periplasm, n-C16:1) | Cardiolipin (tetrahexadec-9-enoyl, n-C16:1) + H2O => H+ + 1,2-dihexadec-9-enoyl-sn-glycerol 3-phosphate + Phosphatidylglycerol (dihexadec-9-enoyl, n-C16:1) | periplasm | - | - | -
Phosphatidate phosphatase (periplasmic, n-C16:1) | H2O + 1,2-dihexadec-9-enoyl-sn-glycerol 3-phosphate => 1,2-Diacyl-sn-glycerol (dihexadec-9-enoyl, n-C16:1) + Phosphate | periplasm | - | pgpB | -
Phospholipase A1 (phosphatidate, n-C16:1) (periplasm) | H2O + 1,2-dihexadec-9-enoyl-sn-glycerol 3-phosphate => 2-hexadec-9-enoyl-sn-glycerol 3-phosphate + Hexadecenoate (n-C16:1) | periplasm | - | pldA | -
Phospholipase A2 (phosphatidate, n-C16:1) (periplasm) | H2O + 1,2-dihexadec-9-enoyl-sn-glycerol 3-phosphate => 1-hexadec-9-enoyl-sn-glycerol 3-phosphate + H+ + Hexadecenoate (n-C16:1) | periplasm | - | pldA | -
Lysophospholipase L1 (2-acylglycerophosphotidate, n-C16:1) (periplasm) | 1-hexadec-9-enoyl-sn-glycerol 3-phosphate + H2O => Glycerol 3-phosphate + H+ + Hexadecenoate (n-C16:1) | periplasm | - | tesA | -
Phospholipase A2 (phosphatidylglycerol, n-C16:1) (periplasm) | H2O + Phosphatidylglycerol (dihexadec-9-enoyl, n-C16:1) => 1-Acyl-sn-glycero-3-phosphoglycerol (n-C16:1) + H+ + Hexadecenoate (n-C16:1) | periplasm | - | pldA | -
Lysophospholipase L1 (2-acylglycerophosphoglycerol, n-C16:1) (periplasm) | 1-Acyl-sn-glycero-3-phosphoglycerol (n-C16:1) + H2O => Glycerophosphoglycerol + H+ + Hexadecenoate (n-C16:1) | periplasm | - | tesA | -
Phospholipase A1 (phosphatidylglycerol, n-C16:1) (periplasm) | H2O + Phosphatidylglycerol (dihexadec-9-enoyl, n-C16:1) => 2-Acyl-sn-glycero-3-phosphoglycerol (n-C16:1) + H+ + Hexadecenoate (n-C16:1) | periplasm | - | pldA | -
Cardiolipin synthase (periplasmic, n-C18:0) | 2 Phosphatidylglycerol (dioctadecanoyl, n-C18:0) <=> Cardiolipin (tetraoctadecanoyl, n-C18:0) + Glycerol | periplasm | - | ECH74115_0937 or cls | -
Cardiolipin hydrolase (periplasm, n-C18:0) | Cardiolipin (tetraoctadecanoyl, n-C18:0) + H2O => H+ + 1,2-dioctadecanoyl-sn-glycerol 3-phosphate + Phosphatidylglycerol (dioctadecanoyl, n-C18:0) | periplasm | - | - | -
Phosphatidate phosphatase (periplasmic, n-C18:0) | H2O + 1,2-dioctadecanoyl-sn-glycerol 3-phosphate => 1,2-Diacyl-sn-glycerol (dioctadecanoyl, n-C18:0) + Phosphate | periplasm | - | pgpB | -
Phospholipase A1 (phosphatidate, n-C18:0) (periplasm) | H2O + 1,2-dioctadecanoyl-sn-glycerol 3-phosphate => 2-octadecanoyl-sn-glycerol 3-phosphate + Octadecanoate (n-C18:0) | periplasm | 3.1.1.32 | pldA | -
Phospholipase A2 (phosphatidate, n-C18:0) (periplasm) | H2O + 1,2-dioctadecanoyl-sn-glycerol 3-phosphate => 1-octadecanoyl-sn-glycerol 3-phosphate + H+ + Octadecanoate (n-C18:0) | periplasm | 3.1.1.4 | pldA | -
Lysophospholipase L1 (2-acylglycerophosphotidate, n-C18:0) (periplasm) | 1-octadecanoyl-sn-glycerol 3-phosphate + H2O => Glycerol 3-phosphate + H+ + Octadecanoate (n-C18:0) | periplasm | 3.1.1.5 | tesA | -
Phospholipase A2 (phosphatidylglycerol, n-C18:0) (periplasm) | H2O + Phosphatidylglycerol (dioctadecanoyl, n-C18:0) => 1-Acyl-sn-glycero-3-phosphoglycerol (n-C18:0) + H+ + Octadecanoate (n-C18:0) | periplasm | - | pldA | -
Lysophospholipase L1 (2-acylglycerophosphoglycerol, n-C18:0) (periplasm) | 1-Acyl-sn-glycero-3-phosphoglycerol (n-C18:0) + H2O => Glycerophosphoglycerol + H+ + Octadecanoate (n-C18:0) | periplasm | - | tesA | -
Phospholipase A1 (phosphatidylglycerol, n-C18:0) (periplasm) | H2O + Phosphatidylglycerol (dioctadecanoyl, n-C18:0) => 2-Acyl-sn-glycero-3-phosphoglycerol (n-C18:0) + H+ + Octadecanoate (n-C18:0) | periplasm | - | pldA | -
Cardiolipin synthase (periplasmic, n-C18:1) | 2 Phosphatidylglycerol (dioctadec-11-enoyl, n-C18:1) <=> Cardiolipin (tetraoctadec-11-enoyl, n-C18:1) + Glycerol | periplasm | - | ECH74115_0937 or cls | -
Cardiolipin hydrolase (periplasm, n-C18:1) | Cardiolipin (tetraoctadec-11-enoyl, n-C18:1) + H2O => H+ + 1,2-dioctadec-11-enoyl-sn-glycerol 3-phosphate + Phosphatidylglycerol (dioctadec-11-enoyl, n-C18:1) | periplasm | - | - | -
Phosphatidate phosphatase (periplasmic, n-C18:1) | H2O + 1,2-dioctadec-11-enoyl-sn-glycerol 3-phosphate => 1,2-Diacyl-sn-glycerol (dioctadec-11-enoyl, n-C18:1) + Phosphate | periplasm | - | pgpB | -
Phospholipase A1 (phosphatidate, n-C18:1) (periplasm) | H2O + 1,2-dioctadec-11-enoyl-sn-glycerol 3-phosphate => 2-octadec-11-enoyl-sn-glycerol 3-phosphate + Octadecenoate (n-C18:1) | periplasm | - | pldA | -
Phospholipase A2 (phosphatidate, n-C18:1) (periplasm) | H2O + 1,2-dioctadec-11-enoyl-sn-glycerol 3-phosphate => 1-octadec-11-enoyl-sn-glycerol 3-phosphate + H+ + Octadecenoate (n-C18:1) | periplasm | - | pldA | -
Lysophospholipase L1 (2-acylglycerophosphotidate, n-C18:1) (periplasm) | 1-octadec-11-enoyl-sn-glycerol 3-phosphate + H2O => Glycerol 3-phosphate + H+ + Octadecenoate (n-C18:1) | periplasm | - | tesA | -
Phospholipase A2 (phosphatidylglycerol, n-C18:1) (periplasm) | H2O + Phosphatidylglycerol (dioctadec-11-enoyl, n-C18:1) => 1-Acyl-sn-glycero-3-phosphoglycerol (n-C18:1) + H+ + Octadecenoate (n-C18:1) | periplasm | - | pldA | -
Lysophospholipase L1 (2-acylglycerophosphoglycerol, n-C18:1) (periplasm) | 1-Acyl-sn-glycero-3-phosphoglycerol (n-C18:1) + H2O => Glycerophosphoglycerol + H+ + Octadecenoate (n-C18:1) | periplasm | - | tesA | -
Phospholipase A1 (phosphatidylglycerol, n-C18:1) (periplasm) | H2O + Phosphatidylglycerol (dioctadec-11-enoyl, n-C18:1) => 2-Acyl-sn-glycero-3-phosphoglycerol (n-C18:1) + H+ + Octadecenoate (n-C18:1) | periplasm | - | pldA | -
Phospholipase A1 (phosphatidylglycerol, n-C16:0) (periplasm) | H2O + Phosphatidylglycerol (dihexadecanoyl, n-C16:0) => 2-Acyl-sn-glycero-3-phosphoglycerol (n-C16:0) + H+ + Hexadecanoate (n-C16:0) | periplasm | - | pldA | -
Phosphatidylglycerol phosphate phosphatase (periplasm, n-C16:1) | H2O + Phosphatidylglycerophosphate (dihexadec-9-enoyl, n-C16:1) => Phosphatidylglycerol (dihexadec-9-enoyl, n-C16:1) + Phosphate | periplasm | 3.1.3.27 | pgpA or pgpB | -
Phosphatidylglycerol phosphate phosphatase (periplasm, n-C18:0) | H2O + Phosphatidylglycerophosphate (dioctadecanoyl, n-C18:0) => Phosphatidylglycerol (dioctadecanoyl, n-C18:0) + Phosphate | periplasm | 3.1.3.27 | pgpA or pgpB | -
Phosphatidylglycerol phosphate phosphatase (periplasm, n-C18:1) | H2O + Phosphatidylglycerophosphate (dioctadec-11-enoyl, n-C18:1) => Phosphatidylglycerol (dioctadec-11-enoyl, n-C18:1) + Phosphate | periplasm | 3.1.3.27 | pgpA or pgpB | -
Phosphatidylglycerol phosphate phosphatase (periplasm, n-C14:0) | H2O + Phosphatidylglycerophosphate (didodecanoyl, n-C12:0) => Phosphatidylglycerol (didodecanoyl, n-C12:0) + Phosphate | periplasm | 3.1.3.27 | pgpA or pgpB | -
Phosphatidylglycerol phosphate phosphatase (periplasm, n-C14:0) | H2O + Phosphatidylglycerophosphate (ditetradecanoyl, n-C14:0) => Phosphatidylglycerol (ditetradecanoyl, n-C14:0) + Phosphate | periplasm | - | pgpA or pgpB | -
Phosphatidylglycerol phosphate phosphatase (periplasm, n-C14:1) | H2O + Phosphatidylglycerophosphate (ditetradec-7-enoyl, n-C14:1) => Phosphatidylglycerol (ditetradec-7-enoyl, n-C14:1) + Phosphate | periplasm | - | pgpA or pgpB | -
Phospholipase A2 (phosphatidylethanolamine, n-C14:1) (periplasm) | H2O + Phosphatidylethanolamine (ditetradec-7-enoyl, n-C14:1) => 1-Acyl-sn-glycero-3-phosphoethanolamine (n-C14:1) + H+ + Tetradecenoate (n-C14:1) | periplasm | - | pldA | -
Lysophospholipase L1 (2-acylglycerophosphoethanolamine, n-C14:1) (periplasm) | 1-Acyl-sn-glycero-3-phosphoethanolamine (n-C14:1) + H2O => Sn-Glycero-3-phosphoethanolamine + H+ + Tetradecenoate (n-C14:1) | periplasm | - | tesA | -
Glycerophosphodiester phosphodiesterase (Glycerophosphoethanolamine) | Sn-Glycero-3-phosphoethanolamine + H2O => Ethanolamine + Glycerol 3-phosphate + H+ | periplasm | 3.1.4.46, 3.1.4.2 | glpQ | -
Phospholipase A2 (phosphatidylethanolamine, n-C16:0) (periplasm) | H2O + Phosphatidylethanolamine (dihexadecanoyl, n-C16:0) => 1-Acyl-sn-glycero-3-phosphoethanolamine (n-C16:0) + H+ + Hexadecanoate (n-C16:0) | periplasm | - | pldA | -
Lysophospholipase L1 (2-acylglycerophosphoethanolamine, n-C16:0) (periplasm) | 1-Acyl-sn-glycero-3-phosphoethanolamine (n-C16:0) + H2O => Sn-Glycero-3-phosphoethanolamine + H+ + Hexadecanoate (n-C16:0) | periplasm | - | tesA | -
Phospholipase A2 (phosphatidylethanolamine, n-C16:1) (periplasm) | H2O + Phosphatidylethanolamine (dihexadec-9enoyl, n-C16:1) => 1-Acyl-sn-glycero-3-phosphoethanolamine (n-C16:1) + H+ + Hexadecenoate (n-C16:1) | periplasm | - | pldA | -
Lysophospholipase L1 (2-acylglycerophosphoethanolamine, n-C16:1) (periplasm) | 1-Acyl-sn-glycero-3-phosphoethanolamine (n-C16:1) + H2O => Sn-Glycero-3-phosphoethanolamine + H+ + Hexadecenoate (n-C16:1) | periplasm | - | tesA | -
Phospholipase A2 (phosphatidylethanolamine, n-C18:0) (periplasm) | H2O + Phosphatidylethanolamine (dioctadecanoyl, n-C18:0) => 1-Acyl-sn-glycero-3-phosphoethanolamine (n-C18:0) + H+ + Octadecanoate (n-C18:0) | periplasm | - | pldA | -
Lysophospholipase L1 (2-acylglycerophosphoethanolamine, n-C18:0) (periplasm) | 1-Acyl-sn-glycero-3-phosphoethanolamine (n-C18:0) + H2O => Sn-Glycero-3-phosphoethanolamine + H+ + Octadecanoate (n-C18:0) | periplasm | - | tesA | -
Phospholipase A2 (phosphatidylethanolamine, n-C18:1) (periplasm) | H2O + Phosphatidylethanolamine (dioctadec-11-enoyl, n-C18:1) => 1-Acyl-sn-glycero-3-phosphoethanolamine (n-C18:1) + H+ + Octadecenoate (n-C18:1) | periplasm | - | pldA | -
Lysophospholipase L1 (2-acylglycerophosphoethanolamine, n-C18:1) (periplasm) | 1-Acyl-sn-glycero-3-phosphoethanolamine (n-C18:1) + H2O => Sn-Glycero-3-phosphoethanolamine + H+ + Octadecenoate (n-C18:1) | periplasm | - | tesA | -
Phospholipase A1 (phosphatidylethanolamine, n-C12:0) (periplasm) | H2O + Phosphatidylethanolamine (didodecanoyl, n-C12:0) => 2-Acyl-sn-glycero-3-phosphoethanolamine (n-C12:0) + Dodecanoate (n-C12:0) + H+ | periplasm | - | pldA | -
Phospholipase A1 (phosphatidylethanolamine, n-C14:0) (periplasm) | H2O + Phosphatidylethanolamine (ditetradecanoyl, n-C14:0) => 2-Acyl-sn-glycero-3-phosphoethanolamine (n-C14:0) + H+ + Tetradecanoate (n-C14:0) | periplasm | - | pldA | -
Phospholipase A1 (phosphatidylethanolamine, n-C14:1) (periplasm) | H2O + Phosphatidylethanolamine (ditetradec-7-enoyl, n-C14:1) => 2-Acyl-sn-glycero-3-phosphoethanolamine (n-C14:1) + H+ + Tetradecenoate (n-C14:1) | periplasm | - | pldA | -
Phospholipase A1 (phosphatidylethanolamine, n-C16:0) (periplasm) | H2O + Phosphatidylethanolamine (dihexadecanoyl, n-C16:0) => 2-Acyl-sn-glycero-3-phosphoethanolamine (n-C16:0) + H+ + Hexadecanoate (n-C16:0) | periplasm | 3.1.1.32 | pldA | -
Phospholipase A1 (phosphatidylethanolamine, n-C16:1) (periplasm) | H2O + Phosphatidylethanolamine (dihexadec-9enoyl, n-C16:1) => 2-Acyl-sn-glycero-3-phosphoethanolamine (n-C16:1) + H+ + Hexadecenoate (n-C16:1) | periplasm | - | pldA | -
Phospholipase A1 (phosphatidylethanolamine, n-C18:0) (periplasm) | H2O + Phosphatidylethanolamine (dioctadecanoyl, n-C18:0) => 2-Acyl-sn-glycero-3-phosphoethanolamine (n-C18:0) + H+ + Octadecanoate (n-C18:0) | periplasm | 3.1.1.32 | pldA | -
Phospholipase A1 (phosphatidylethanolamine, n-C18:1) (periplasm) | H2O + Phosphatidylethanolamine (dioctadec-11-enoyl, n-C18:1) => 2-Acyl-sn-glycero-3-phosphoethanolamine (n-C18:1) + H+ + Octadecenoate (n-C18:1) | periplasm | - | pldA | -
Phospholipase A2 (phosphatidylethanolamine, n-C12:0) (periplasm) | H2O + Phosphatidylethanolamine (didodecanoyl, n-C12:0) => 1-Acyl-sn-glycero-3-phosphoethanolamine (n-C12:0) + Dodecanoate (n-C12:0) + H+ | periplasm | - | pldA | -
Lysophospholipase L1 (2-acylglycerophosphoethanolamine, n-C12:0) (periplasm) | 1-Acyl-sn-glycero-3-phosphoethanolamine (n-C12:0) + H2O => Dodecanoate (n-C12:0) + Sn-Glycero-3-phosphoethanolamine + H+ | periplasm | - | tesA | -
Phospholipase A2 (phosphatidylethanolamine, n-C14:0) (periplasm) | H2O + Phosphatidylethanolamine (ditetradecanoyl, n-C14:0) => 1-Acyl-sn-glycero-3-phosphoethanolamine (n-C14:0) + H+ + Tetradecanoate (n-C14:0) | periplasm | - | pldA | -
Lysophospholipase L1 (2-acylglycerophosphoethanolamine, n-C14:0) (periplasm) | 1-Acyl-sn-glycero-3-phosphoethanolamine (n-C14:0) + H2O => Sn-Glycero-3-phosphoethanolamine + H+ + Tetradecanoate (n-C14:0) | periplasm | - | tesA | -